(4Z,7Z,10Z,13Z,16Z,19Z)-docosahexaenoyl-CoA + 1-(9Z-octadecenoyl)-sn-glycero-3-phosphate = 1-(9Z-octadecenoyl)-2-(4Z,7Z,10Z,13Z,16Z,19Z-docosahexaenoyl)-sn-glycero-3-phosphate + CoA
Rhea reaction RHEA:55312

Left side:
- (4Z,7Z,10Z,13Z,16Z,19Z)-docosahexaenoyl-CoA [(4Z,7Z,10Z,13Z,16Z,19Z)-docosahexaenoyl-CoA(4−)]: CHEBI:74298; formula C43H62N7O17P3S, charge -4; SMILES CC/C=C\C/C=C\C/C=C\C/C=C\C/C=C\C/C=C\CCC(=O)SCCNC(=O)CCNC(=O)[C@H](O)C(C)(C)COP(=O)([O-])OP(=O)([O-])OC[C@H]1O[C@@H](n2cnc3c(N)ncnc32)[C@H](O)[C@@H]1OP(=O)([O-])[O-]
- 1-(9Z-octadecenoyl)-sn-glycero-3-phosphate [1-oleoyl-sn-glycero-3-phosphate(2−)]: CHEBI:74544; formula C21H39O7P, charge -2; SMILES CCCCCCCC/C=C\CCCCCCCC(=O)OC[C@@H](O)COP(=O)([O-])[O-]
Right side:
- 1-(9Z-octadecenoyl)-2-(4Z,7Z,10Z,13Z,16Z,19Z-docosahexaenoyl)-sn-glycero-3-phosphate [1-oleoyl-2-[(4Z,7Z,10Z,13Z,16Z,19Z)-docosahexaenoyl]-sn-glycero-3-phosphate(2−)]: CHEBI:138723; formula C43H69O8P, charge -2; SMILES CC/C=C\C/C=C\C/C=C\C/C=C\C/C=C\C/C=C\CCC(=O)O[C@H](COC(=O)CCCCCCC/C=C\CCCCCCCC)COP(=O)([O-])[O-]
- CoA [coenzyme A(4−)]: CHEBI:57287; formula C21H32N7O16P3S, charge -4; SMILES CC(C)(COP(=O)([O-])OP(=O)([O-])OC[C@H]1O[C@@H](n2cnc3c(N)ncnc32)[C@H](O)[C@@H]1OP(=O)([O-])[O-])[C@@H](O)C(=O)NCCC(=O)NCCS
Reaction SMILES (left to right): CC/C=C\C/C=C\C/C=C\C/C=C\C/C=C\C/C=C\CCC(=O)SCCNC(=O)CCNC(=O)[C@H](O)C(C)(C)COP(=O)([O-])OP(=O)([O-])OC[C@H]1O[C@@H](N2C=NC3=C2N=CN=C3N)[C@H](O)[C@@H]1OP(=O)([O-])[O-].CCCCCCCC/C=C\CCCCCCCC(=O)OC[C@@H](O)COP(=O)([O-])[O-]>>CC/C=C\C/C=C\C/C=C\C/C=C\C/C=C\C/C=C\CCC(=O)O[C@H](COC(=O)CCCCCCC/C=C\CCCCCCCC)COP(=O)([O-])[O-].CC(C)(COP(=O)([O-])OP(=O)([O-])OC[C@H]1O[C@@H](N2C=NC3=C2N=CN=C3N)[C@H](O)[C@@H]1OP(=O)([O-])[O-])[C@@H](O)C(=O)NCCC(=O)NCCS
Status: approved, chemically balanced.

Enzymes curated in Swiss-Prot (6 proteins, 6 organisms):
- Mus musculus (Mouse): Agpat4, 1-acyl-sn-glycerol-3-phosphate acyltransferase delta (Q8K4X7; physiological direction left-to-right; experimental; PMID:24333445)
- Bos taurus (Bovine): AGPAT4, 1-acyl-sn-glycerol-3-phosphate acyltransferase delta (Q5E9R2; physiological direction left-to-right; by similarity)
- Homo sapiens (Human): AGPAT4, 1-acyl-sn-glycerol-3-phosphate acyltransferase delta (Q9NRZ5; physiological direction left-to-right; by similarity)
- Macaca fascicularis (Crab-eating macaque) (Cynomolgus monkey): AGPAT4, 1-acyl-sn-glycerol-3-phosphate acyltransferase delta (Q4R581; physiological direction left-to-right; by similarity)
- Pongo abelii (Sumatran orangutan) (Pongo pygmaeus abelii): AGPAT4, 1-acyl-sn-glycerol-3-phosphate acyltransferase delta (Q5R757; physiological direction left-to-right; by similarity)
- Rattus norvegicus (Rat): Agpat4, 1-acyl-sn-glycerol-3-phosphate acyltransferase delta (Q924S1; physiological direction left-to-right; by similarity)

Literature: PMID:24333445
